enteric nervous system development enabled by ret Drer
GO-CAM causal activity model. Organism: Danio rerio.

Activities:
1. activity of ret [genetic interaction, mutant phenotype: PMID 37484916]
   is causally upstream of or within enteric nervous system development [genetic interaction, mutant phenotype: PMID 37484916]
2. activity of nrg1 [genetic interaction, mutant phenotype: PMID 37484916]
   is causally upstream of or within enteric nervous system development [genetic interaction, mutant phenotype: PMID 37484916]

Gene products: nrg1, ret